Left side:
- urate [7,9-dihydro-1H-purine-2,6,8(3H)-trione] (outside): CHEBI:17775; formula C5H4N4O3, charge 0; SMILES O=c1[nH]c(=O)c2[nH]c(=O)[nH]c2[nH]1
- a dicarboxylate [dicarboxylic acid dianion] (inside): CHEBI:28965; formula C2O4R, charge -2; SMILES O=C([O-])*C(=O)[O-]
Right side:
- urate [7,9-dihydro-1H-purine-2,6,8(3H)-trione] (inside): CHEBI:17775; formula C5H4N4O3, charge 0; SMILES O=c1[nH]c(=O)c2[nH]c(=O)[nH]c2[nH]1
- a dicarboxylate [dicarboxylic acid dianion] (outside): CHEBI:28965; formula C2O4R, charge -2; SMILES O=C([O-])*C(=O)[O-]
Reaction SMILES (left to right): O=C1NC(=O)C2=C(N1)NC(=O)N2.O=C([O-])*C(=O)[O-]>>O=C1NC(=O)C2=C(N1)NC(=O)N2.O=C([O-])*C(=O)[O-]
Status: approved, transport across a membrane, chemically balanced.

Enzymes curated in Swiss-Prot (7 proteins, 7 organisms):
- Rattus norvegicus (Rat): Slc22a6, Solute carrier family 22 member 6 (O35956; experimental; PMID:9228014)
- Bos taurus (Bovine): SLC22A6, Solute carrier family 22 member 6 (Q864Z3; by similarity)
- Homo sapiens (Human): SLC22A6, Solute carrier family 22 member 6 (Q4U2R8; by similarity)
- Macaca fascicularis (Crab-eating macaque) (Cynomolgus monkey): SLC22A6, Solute carrier family 22 member 6 (Q4W8A3; by similarity)
- Mus musculus (Mouse): Slc22a6, Solute carrier family 22 member 6 (Q8VC69; by similarity)
- Oryctolagus cuniculus (Rabbit): SLC22A6, Solute carrier family 22 member 6 (Q9TSY7; by similarity)
- Sus scrofa (Pig): SLC22A6, Solute carrier family 22 member 6 (Q8MK48; by similarity)

Literature: PMID:9228014

These participants make up RHEA:76135: urate(out) + a dicarboxylate(in) = urate(in) + a dicarboxylate(out)
General form of 2 reaction(s):
- urate(out) + succinate(in) = urate(in) + succinate(out) (RHEA:72007)
- urate(in) + 2-oxoglutarate(out) = urate(out) + 2-oxoglutarate(in) (RHEA:72403)
